VPS62 (SGD:S000003373)
Organism: Saccharomyces cerevisiae S288C
Type: Gene Ontology causal activity model

Annotated activities:
- VPS62 has no recorded molecular function [no data found: GO_REF:0000015]
- VPS62 acts in protein targeting to vacuole [high throughput mutant phenotypic: PMID 12134085]
Other statements:
- VPS62 (located in endoplasmic reticulum) [high throughput direct assay: PMID 26928762]
- VPS62 (located in fungal-type vacuole membrane) [high throughput direct assay: PMID 19001347]